Organisms with evidence: Vitis vinifera, Gentiana triflora, Vaccinium myrtillus
Source: PlantCyc 17.0

Reactions in order:
1. (2R,3S,4S)-leucodelphinidin + dioxygen + 2-oxoglutarate => delphinidin + 2 H2O + CO2 + succinate (EC 1.14.20)
   enzyme: anthocyanidin synthase [Vaccinium myrtillus], encoded by ans
2. UDP-α-D-glucose + delphinidin => UDP + delphinidin-3-O-β-D-glucoside + H+ (EC 2.4.1.115)
   enzyme: UDP-D-glucose:delphinidin 3-O-β-D-glucosyltransferase [Vitis vinifera], encoded by pGUT8; evidence: PMID 9535914. Note: The cDNA encoding the anthocyanin 3-O-glucosyltransferase (UFGT) in Vitis vinifera attaching a glucose moiety to the 3-position of the C-ring was isolated and recombinant expressed in E. coli. The purified, recombinant enzyme expressed a high affinity towards flavonol and anthocyanidin substrates. However, a comparison of the UFGT acitivity obtained from two Vitis vinifera varieties, one with white berries and the other one having red berries demonstrated that the enzyme is not responsible for the glucosylation of flavonols in planta despite its ability to do so in vitro. Hence, the true natural substrates for the UFGT are anthocyanidins produced in the red grapes. The glucosylation reaction was strongly inhibited by Cu 2+ but it has been found that Cu2+ acts rather on the anthocyanidin substrates (bleaching, structure change) than on the enzyme itself.
   enzyme: anthocyanidin 3-O-glucosyltransferase [Gentiana triflora], encoded by D85186

Genes (3): ans, pGUT8, D85186

The pathway described above is: anthocyanin biosynthesis (delphinidin 3-O-glucoside)

Identifier: PWY-5153
Pathway class: Anthocyanin Biosynthesis
Linked pathways: delphinidin-3-O-β-D-glucoside -> gentiodelphin biosynthesis -> ternatin C5 biosynthesis -> anthocyanidin sophoroside metabolism; (2R,3S,4S)-leucodelphinidin -> leucodelphinidin biosynthesis
Expected taxonomic range: Magnoliopsida
References: PMID 11743773, 21548651, 12231856, 11130659, 14561507, 16084717, 15282635, 12828368, 11960739, 11820759, 12376640, 11316805, 9535914, 8819318

Summary:
General background: Almost all vascular plants possess basic, water soluble anthocyanins such as delphinidin-3-O-glucoside (this pathway) responsible for the blue coloration of flowers and fruits and/or pelargonidin-3-O-glucoside and cyaniding-3-O-glucoside (anthocyanin biosynthesis) generating red to magenta colors in the floral organs of plants [PMID 11130659]. Anthocyanins play important roles as pigments of flowers and fruits in numerous plants across the plant kingdom to attract insects for pollination and seed dispersion and act as protectants against UV-B irradiation [PMID 14561507]. They also exhibit anti-oxidant activities and therefore may serve as potential anticancer [PMID 16084717] and anti-arteriosclerosis compounds in human health [PMID 15282635] [PMID 12828368] [PMID 11960739]. Anthocyanines constitute biological active metabolites that also modulate inter-species relationships being intimately connected with the co-existence of plants with, e.g. insects, mammals, and birds [PMID 11820759]. About the pathway: As described for the biosynthesis of pelargonidin- and cyaniding-derived anthocyanins delphinidin-based pigments are built up in a series of two enzymes, the anthocyanidin synthase (ANS - synonym leucoanthocyanidin dioxygenase - LDOX) converting leucodelphinidin to delphinidin and the UDPG: flavonoid 3-O-glucosyltransferase (3-UGT) producing the first stable anthocyanin of this pathway, i.e. delphinidin 3-O-glucoside (for a more comprehensive comment see - anthocyanin biosynthesis). The anthocyanidin synthase has been proposed to be a component of a macromolecular complex located at the endoplasmatic reticulum. In dependence on the enzymes involved in the complex (e.g. flavonoid 3',5'-hydroxylase) and their metabolic order the ANS is involved in the production of delphinidin-derived pigments as found in bilberry [PMID 12376640] and recombinant petunia ANS expressed with 3-UGT in E. coli [PMID 11316805]. However, specific data addressing this reaction with regard to kinetic parameter and substrate specificity remain to be reported. The flavonoid 3-O-glucosyltransferases involved in this pathway have been found to cover a broader spectrum of anthocyanidins with a somewhat higher affinity towards delphinidin in Vitis vinifera [PMID 9535914] and Gentiana triflora [PMID 8819318] representing species containing delphinidin-derived anthocyanins.
